Pathway: L-methionine biosynthesis via salvage pathway
Organism: Vibrio cholerae serotype O1 (strain M66-2)

Class: Amino-acid biosynthesis

Sub-pathway: S-methyl-5-thio-alpha-D-ribose 1-phosphate from S-methyl-5'-thioadenosine (hydrolase route)
Step 1 of 2: 5'-methylthioadenosine/S-adenosylhomocysteine nucleosidase, gene mtnN (VCM66_2302), UniProt C3LQF1, EC 3.2.2.9
  S-adenosyl-L-homocysteine + H2O = S-(5-deoxy-D-ribos-5-yl)-L-homocysteine + adenine [RHEA:17805]
  S-methyl-5'-thioadenosine + H2O = 5-(methylsulfanyl)-D-ribose + adenine [RHEA:13617]
  5'-deoxyadenosine + H2O => 5-deoxy-D-ribose + adenine [RHEA:29859]
  Function: Catalyzes the irreversible cleavage of the glycosidic bond in both 5'-methylthioadenosine (MTA) and S-adenosylhomocysteine (SAH/AdoHcy) to adenine and the corresponding thioribose, 5'-methylthioribose and S-ribosylhomocysteine, respectively. Also cleaves 5'-deoxyadenosine, a toxic by-product of radical S-adenosylmethionine (SAM) enzymes, into 5-deoxyribose and adenine.
  Evidence for the pathway: by sequence model
